MNXR173334: R03491

Reaction: N-acetyl-alpha-neuraminate (MNXM1106048) + LacCer (MNXM732114) = GM3 (MNXM1371881) + H2O (WATER)
Not balanced or not checked.
Compounds:
- N-acetyl-alpha-neuraminate (MNXM1106048; chebi:58770), C11H18NO9, charge -1, SMILES CC(=O)N[C@H]1[C@H]([C@H](O)[C@H](O)CO)O[C@@](O)(C(=O)[O-])C[C@@H]1O
- LacCer (MNXM732114; seedM:cpd00947), C31H56NO13*, charge 0, SMILES [*]C(=O)N[C@@H](CO[C@@H]1O[C@H](CO)[C@@H](O[C@@H]2O[C@H](CO)[C@H](O)[C@H](O)[C@H]2O)[C@H](O)[C@H]1O)[C@H](O)/C=C/CCCCCCCCCCCCC
- GM3 (MNXM1371881; seedM:cpd12599), C42H72N2O21*, charge -1, SMILES [*]C(=O)N[C@@H](CO[C@@H]1O[C@H](CO)[C@@H](O[C@@H]2O[C@H](CO)[C@H](O)[C@H](O[C@]3(C(=O)[O-])C[C@H](O)[C@@H](NC(C)=O)[C@H]([C@H](O)[C@H](O)CO)O3)[C@H]2O)[C@H](O)[C@H]1O)[C@H](O)/C=C/CCCCCCCCCCCCC
- H2O (WATER; mnx:WATER), H2O, charge 0, SMILES [H]O[H]
EC numbers: 3.2.1.18 (exo-alpha-sialidase)

The same reaction in each source database:
- ModelSEED rxn15404 (R03491): LacCer + N-Acetyl-alpha-neuraminate = H2O + GM3
